Crystalline Mono‐Coordinate Indium(I)‐Phosphaalkenyl
A Crystalline Mono‐Coordinate Indium(I)‐Phosphaalkenyl. Álvaro García‐Romero, et al. Angew Chem Int Ed Engl. 2026 Jan 15;65(8). PMC12910146, S6

Proposed decomposition pathway for 1
